Source: MetaCyc pathway diagram

Processes:
1. ricinine + 2 H2O => 3-carboxy-4-methoxy-N-methyl-2-pyridone + ammonium
   catalysed by: ricinine nitrilase

This is the pathway ricinine degradation

Identifier: PWY-6923
